# HUSH epigenetic repressor complex
Type: complex
Organism: Homo sapiens
Identifier: SIGNOR-C628
Members: PPHLN1, MPHOSPH8, TASOR

Targets:
HUSH epigenetic repressor complex (complex) up-regulates the activity of MORC2 by binding. PMID 33144593